IFNA2: pathway-derived functional interactions
Reactome functional interaction network. Organism: Homo sapiens.

- IFNA2 acts on [activation, catalysis, inhibition, same complex, shared input] IFNAR2, JAK1, STAT2.
- IFNA2 acts on [catalysis, inhibition, same complex, shared input] IFNAR1, TYK2.
- IFNA2 acts on and is acted on by [catalysis, shared input] IFNA1, IFNA10, IFNA14, IFNA16, IFNA17, IFNA21, IFNA4, IFNA5, IFNA6, IFNA7, IFNA8, IFNB1.
- IFNA2 acts on and is inhibited (-) by [catalysis, inhibition, same complex, shared input] STAT1.
- IFNA2 is acted on by [catalysis] PTPN1.
- IFNA2 is functionally linked, without direction, to [catalysis, inhibition] PTPN11, PTPN6.
- IFNA2 is functionally linked, without direction, to [same complex, same reaction, shared input] SOCS1, SOCS3.
- IFNA2 is functionally linked, without direction, to [same reaction] FOS, JUN, NFATC1, NFATC2, NFATC3.
- IFNA2 is inhibited by (-) [inhibition] RPS27A, UBA52, UBB, UBC.